# IFITM1
Organism: Homo sapiens
Identifier: P13164
Protein name: Interferon-induced transmembrane protein 1

Regulation collected from pathway and interaction resources:
- C3 (Complement C3) acts on IFITM1 [Baccin2019, CellTalkDB, Fantom5, STRING, iTALK; PMID 32196115]
- CTNNB1 (Catenin beta-1) induces transcription of IFITM1 [TFactS; PMID 12782598]
- FOXP3 (Forkhead box protein P3) regulates transcription of IFITM1 [HTRIdb; PMID 20554955]
- SIN3A (Paired amphipathic helix protein Sin3a) induces transcription of IFITM1 [GOA; PMID 22783022]
- STAT1 (Signal transducer and activator of transcription 1-alpha/beta) induces transcription of IFITM1 [ARACNe-GTEx, DoRothEA-A, ENCODE-proximal, ORegAnno, PAZAR, DoRothEA confidence A; PMID 2492664]
- hsa-miR-130a targets the mRNA of IFITM1 [miRTarBase; PMID 22787204]
- hsa-miR-363-3p targets the mRNA of IFITM1 [miRTarBase; PMID 37746648]
- Binding partners, no direction known: ABHD16A [HPRD, SPIKE; PMID 14667819, 16189514]; CD19 [NetPath, Wang; PMID 9597125]; CR2 [HPRD, NetPath, Wang; PMID 1383329, 9597125]; IFITM1 [HPRD, NetPath; PMID 14667819, 9597125]

Intercellular roles and location: adhesion, cell adhesion, intracellular, peripheral, plasma membrane, receptor, transmembrane
NetPath pathways: B cell receptor (BCR)